# ADORA2B-DCC complex

Organism: Homo sapiens
Source: CORUM
Cell line: 293T cells
Purification: coimmunoprecipitation
Reference: PMID 11048721

Subunits (2):
- ADORA2B (adenosine A2b receptor): Adenosine receptor A2b
- DCC (DCC netrin 1 receptor): Netrin receptor DCC

Functions: G protein-coupled adenosine receptor signaling pathway; cAMP biosynthetic process; G protein-coupled receptor signaling pathway; G protein-coupled purinergic nucleotide receptor signaling pathway
